Reaction: Intermediate Density Lipoprotein (MNXM1093229) [side 1] = Intermediate Density Lipoprotein (MNXM1093229) [side 2]
Mass and charge balanced. Transport between compartments.

The same reaction in each source database:
- BiGG: Intermediate Density Lipoprotein [model boundary] = Intermediate Density Lipoprotein [extracellular]

Names: Exchange of IDL Hs

Source identifiers: BiGG EX_idl_hs_e
MetaNetX MNXR156850
